Proteolytic cleavage of CDCP1 contributes to enhanced tumor cell survival and motility through the FAK and Akt signaling pathways downstream of complex formation between cleaved CDCP1 and B1 integrin
In vivo cleaved CDCP1 promotes early tumor dissemination via complexing with activated β1 integrin and induction of FAK/PI3K/Akt motility signaling. B Casar, et al. Oncogene. ;33(2):255-268. PMC3931462, F8

Proteolytic cleavage of CDCP1 contributes to enhanced tumor cell survival and motility through the FAK and Akt signaling pathways downstream of complex formation between cleaved CDCP1 and β1 integrin. Schematic depicts a sequence of events that follow proteolytic cleavage of the cell surface CDCP1 molecule, consisting of three extracellular CUB domains, a transmembrane domain (TM) and a C-terminal domain (CT) containing several tyrosine residues (Tyr). Specifically, the serine protease plasmin executes singular cleavage of the full-length 135-kDa CDCP1, clipping off a 65-kDa fragment and generating the 70-kDa membrane-retained fragment. This 70-kDa fragment serves as a docking platform for Src family kinases, including Src. If the activity of Src kinase is inhibited by the Src inhibitor dasatinib, the cleaved CDCP1 does not become phosphorylated although inactive Src still docks onto the C-terminus of cleaved 70-kDa CDCP1. If cytoplasmic Src is active (phosphorylated, pSrc), CDCP1-bound pSrc phosphorylates the C-terminus of CDCP1 (70-kDa pCDCP1). Phosphorylation of 70-kDa CDCP1 at Tyr residues facilitates docking of PKCδ, which becomes activated (pPKCδ) by CDCP1-bound active Src. The phosphorylated 70-kDa CDCP1 forms stable complexes with β1 integrins (e.g., α2β1), which in turn enhances phosphorylation of integrin-associated FAK (pFAK) and leads to PI3K-dependent activation of Akt. Inhibition of FAK activity (e.g, by specific FAK inhibitor 14) prevents FAK phosphorylation, leading to diminished phosphorylation of Akt (pAkt). Akt activation downstream of FAK can be abrogated completely through inhibition of the direct activator of Akt, PI3K (e.g, by wortmannin). Ultimately, the inhibition of FAK/PI3K/Akt pathway reduces signaling for cell survival and motility. While CDCP1 cleavage signaling is crucial for tumor cell survival during late stages of metastasis, namely tissue colonization at the secondary sites, cleaved CDCP1 signals for enhanced motility during early stages of spontaneous dissemination, namely cell escape from the primary tumor, stromal invasion and intravasation. Synergistically, these motility-involving processes contribute to enhanced metastatic dissemination of aggressive CDCP1-expressing tumor cells.

Automatic matches of the figure's words to Homo sapiens gene names (unchecked): CDCP1, PLG, SRC
